Pathway figure: Expression of Insulin/IGF signaling components is modulated by miRNAs
Paper: MicroRNAs as Regulators of Insulin Signaling: Research Updates and Potential Therapeutic Perspectives in Type 2 Diabetes. Laura Nigi, et al. Int J Mol Sci. 2018 Dec;19(12):3705. PMC6321520, Figure 1
Text mining of the figure suggests these Homo sapiens genes: IGF1, IGF2, PTEN, IRS2, IRS1, PTPN1, PDK1, MIR429, GRB2, PHLPP1, KRAS, MTOR, BAD

Caption: Expression of Insulin/IGF signaling components is modulated by miRNAs. Insulin Receptor (INSR) and Insulin-like Growth Factor (IGF) receptors are preferentially located into plasma membrane macrostructures (caveolae) characterized by caveolins proteins (e.g., Caveolin-1) and lipids, which stabilize their structures. Ligands binding to their specific receptors induces the activation of phosphatidylinositol 3-kinase (PI3K) and of other downstream components, mediated by the recruitment of scaffold elements (e.g., IRS1 and IRS2 protein members). PI3Kactivation, which triggers phosphorylation of PIP2 into PIP3, regulates insulin metabolic effects by phosphorylation of AKT through several intermediate kinases (e.g., PDK1), thus resulting into increased glucose uptake and glycogen synthesis and decreased gluconeogenesis. On the other side, insulin signal transduction induces a pro-survival status through the direct inhibition of Bad (pro-apoptotic) and activation of mitogen-activated protein kinase (MAPK) pathway (proliferation). MiRNAs negatively regulate multiple target genes involved in insulin/IGF signaling pathway and are indicated as dashed lines. MiRNAs targeting insulin signaling factors and identified as deregulated in insulin sensitive tissues in metabolic disease in man are depicted in red. The orange rounds with P in it represent phosphate groups; the grey arrows pointing down indicate negative regulation of those specific process and the grey arrows pointing up indicate positive regulation of those specific process. Factors reported in brown represent the main effectors of insulin signaling metabolic activations; factors reported in dark red represent the activated effectors acting on proliferation and pro-survival cues; factors reported in light blue represent phosphatases and kinases; factors reported in dark blue represent interactors /effectors of Akt signaling. Note: PTEN (Phosphatase And Tensin Homolog), GAV (Gill-associated Virus), PTPN1 Protein Tyrosine Phospatase, Non-receptor type 1, PTP1B Protein-tyrosine phosphatase 1B, PDK1 (Phosphoinositide-dependent kinase 1), ORP8 (OSBP-related protein 8), PHLPP1/2 (Pleckstrin Homology Domain Leucine-rich Repeat Protein Phosphatase1/2), PP2A (Protein Phosphatase 2 A), AKT (Protein Kinase B), mTOR (mammalian Target of Rapamicin), GSK3β (Glycogen Synthase Kinase 3 β), FOXO (Forkhead box O), SOS (Son of Sevenless), KRAS (Ki-ras2 Kirsten rat sarcoma viral oncogene homolog), MEK (Mitogen-activated protein kinase kinase), ERK (Extracellular Signal-Regulated Kinase).
